fatty acid alpha-oxidation III
Source: HumanCyc, through Pathway Commons. Organism: Homo sapiens.
Genes (2): FA2H, HACL1
Small molecules (5): N-acylphytosphingosine; adenosine 5'-monophosphate(2-); coenzyme A(4-); formate; formyl-CoA(4-)
The pairs below are inferred automatically from reactions and complexes. Any citations are for those, not for the pair itself.

Binary relations derived from the pathway's reactions:
N-acylphytosphingosine is consumed under control of FA2H [PMID 22517924].
coenzyme A(4-) is used to produce adenosine 5'-monophosphate(2-) [PMID 3705620, 5862532, 7061490, 7061494, 10198260, 10434065 and 28 more].
formyl-CoA(4-) is used to produce coenzyme A(4-), formate [PMID 11341778, 11591435].
HACL1 controls production of formyl-CoA(4-) [PMID 8144536, 10468558, 11356164, 11591435, 15644336, 21683154 and 2 more].